Reaction: 3'-NADP (MNXM163171) + (S)-2,3,4,5-tetrahydrodipicolinate (MNXM480) = 3'-NADPH (MNXM164186) + (S)-2,3-dihydrodipicolinate (MNXM807)
Not balanced or not checked.

The same reaction in each source database:
- SABIO-RK: H+ + L-2,3-Dihydrodipicolinate + 3'-NADPH = 2,3,4,5-Tetrahydrodipicolinate + 3'-NADP+

Names: 4-hydroxy-tetrahydrodipicolinate reductase
EC numbers: 1.17.1.8 (4-hydroxy-tetrahydrodipicolinate reductase)
Source identifiers: SABIO-RK 15055
MetaNetX MNXR172839
